A drug

Efficacy:
  Astringent, Protectant (topical)

Name of this drug: Calamine (JAN/USP)
KEGG drug D03284

Classification:
  Classification of Japanese OTC drugs > Agents for integumentary system > 57 Analgesic, antipruritic, astringent, and anti-inflammatory remedies (incl. gel patches)
  Risk category of Japanese OTC drugs > Third-class OTC drugs > Inorganic and organic chemicals > Calamine

Comment:
  Product (mixture): D04803<JP>

Cross-references:
  CAS: 8011-96-9
  PubChem: 17397436
